Olfr982 (MGI:MGI:3030816)
Organism: Mus musculus
Type: Gene Ontology causal activity model

Annotated activities:
- Or10s1 acts causally upstream of or within sensory perception of smell [sequence alignment: PMID 14611657]
- Or10s1 acts causally upstream of or within G protein-coupled receptor signaling pathway [sequence alignment: PMID 14611657]
- Or10s1 has olfactory receptor activity [sequence alignment: PMID 14611657]
Other statements:
- Or10s1 (located in membrane) [sequence alignment: PMID 14611657]